Target: ARPC3
Organism: Homo sapiens
Identifier: O15145
Protein name: Actin-related protein 2/3 complex subunit 3

Regulation collected from pathway and interaction resources:
WAS (Actin nucleation-promoting factor WAS) activates ARPC3 [BioGRID, HINT, Lit-BM-17, SPIKE, Wang; PMID 12769847, 9889097, 23148219, 17145710]
WASL (Actin nucleation-promoting factor WASL) activates ARPC3 [HuRI, IntAct, Wang; PMID 25416956, 32296183]
WASF2 (Actin-binding protein WASF2) activates ARPC3 [HPRD, Wang; PMID 11146629]
Signalling regulators without a cited paper, each activates ARPC3: ABI1, ABI2, ARF1, ARHGAP10, BRK1, CTTN, CYFIP2, ENAH, NCKAP1, WASF1, WASF3 [Wang]
CREB1 (Cyclic AMP-responsive element-binding protein 1) represses transcription of ARPC3 [TFactS; PMID 14973073]
Binding partners, no direction known: ACTR2 [HINT, Wang; PMID 26496610, 33961781, 35271311, 38267598]; ACTR3 [HINT, HPRD, Wang; PMID 11721045, 11741539, 32548263, 32661131, 33961781, 35271311, 38267598]; ACTR3B [HINT, IntAct, SPIKE; PMID 17353931, 33961781, 35271311, 17145710]; ARAP1 [HPRD, SPIKE; PMID 16169070]; ARPC1A [HINT, Wang; PMID 26655834, 33961781, 35271311]; ARPC1B [HINT, IntAct, Wang; PMID 20404198, 26655834, 33961781, 35271311]; ARPC2 [BioGRID, HINT, Wang; PMID 38367669, 9230079, 23148219, 33961781, 35271311]; ARPC4 [HINT, HPRD, HuRI, IntAct, Lit-BM-17, Wang; PMID 11162547, 23148219, 33961781, 35271311, 32296183]; ARPC5 [HINT, Wang; PMID 23148219, 26655834, 33961781, 35271311]; BAG6 [HPRD, SPIKE; PMID 16169070, 16713569]; CDKN2B [HPRD, SPIKE; PMID 16169070]; CETP [HPRD, SPIKE; PMID 16169070]; EFTUD2 [HPRD, SPIKE; PMID 16169070]; HOXA3 [HuRI, IntAct; PMID 25416956, 32296183]; LGALS4 [HPRD, SPIKE; PMID 16169070]; LTA4H [HPRD, SPIKE; PMID 16169070]; OTUD5 [HPRD, SPIKE; PMID 16169070]; PRMT1 [HPRD, SPIKE; PMID 16169070, 16713569]; THNSL2 [HPRD, SPIKE; PMID 16169070]

Intercellular roles and location: ecm, intracellular